Reaction: diphosphate (MNXM11) + (-)-alpha-cuprenene (MNXM737136) = (2E,6E)-farnesyl diphosphate (MNXM1363833)
Mass and charge balanced.

The same reaction in each source database:
- MetaCyc: (2E,6E)-farnesyl diphosphate => (-)-alpha-cuprenene + diphosphate
- Rhea: (2E,6E)-farnesyl diphosphate = (-)-alpha-cuprenene + diphosphate
- ModelSEED: Farnesyldiphosphate = PPi + H+ + (-)-alpha-Cuprenene

Names: (2E,6E)-farnesyl-diphosphate diphosphate-lyase [cyclizing, (-)-alpha-cuprenene-forming]; (-)-alpha-cuprenene synthase; R09895
EC numbers: 4.2.3.95 ((-)-alpha-cuprenene synthase)
Source identifiers: MetaCyc RXN-8426, Rhea 32027, ModelSEED rxn16733
MetaNetX MNXR198062
